# C1b-C1c:*-O1a:C1b+C7a-C1b+C7a
KEGG reaction class RC03566 (atom-type changes at the reaction centre, the different atoms and the matched atoms)

Substrate-product pairs
  KDO2-lipid A / (S)-2-Hydroxymyristate-modified lipid A

Reactions
  KDO2-lipid A + 2-Oxoglutarate + Oxygen <=> (S)-2-Hydroxymyristate-modified lipid A + Succinate + CO2 (R12210)
